MNXR193842: reaction in the MetaNetX namespace

Reaction: dimethylarsinate [side 1] = dimethylarsinate [side 2]
Mass and charge balanced. Transport between compartments.

The same reaction in each source database:
- MetaCyc RXN-22352: dimethylarsinic acid [outside] => dimethylarsinic acid [inside]
